Ortholog: chromodomain-helicase-DNA-binding protein 7
KEGG ortholog K14437
Symbol: CHD7
EC: 5.6.2.-

Diseases:
- Hypogonadotropic hypogonadism (H00255)
- CHARGE syndrome (H00556)

Functional classification:
- KEGG Orthology (KO) > Brite Hierarchies > Protein families: genetic information processing > Chromosome and associated proteins
- Chromosome and associated proteins > Eukaryotic type > Chromatin remodeling factors > Other chromatin remodeling factors

Genes in model organisms:
- Homo sapiens (human): CHD7
- Mus musculus (house mouse): Chd7
- Drosophila melanogaster (fruit fly): kis
- Caenorhabditis elegans (nematode): chd-7
- Rattus norvegicus (rat): Chd7
- Danio rerio (zebrafish): chd7

References:
- Kita Y et al. Identification of CHD7S as a novel splicing variant of CHD7 with functions similar and antagonistic to those of the full-length CHD7L. Genes Cells 17:536-47 (2012) doi:10.1111/j.1365-2443.2012.01606.x
